TIR3 (SGD:S000001273)
Organism: Saccharomyces cerevisiae S288C
Type: Gene Ontology causal activity model

Annotated activities:
- TIR3 has no recorded molecular function [no data found: GO_REF:0000015]
- TIR3 has no recorded biological process [no data found: GO_REF:0000015]
Other statements:
- TIR3 (located in cell periphery) [high throughput direct assay: PMID 26928762]
- TIR3 (located in fungal-type cell wall) [direct assay: PMID 10383953]
- TIR3 (located in fungal-type vacuole) [high throughput direct assay: PMID 26928762]